Biosynthesis of maresin-like SPMs

Organism: Homo sapiens
Source: Reactome R-HSA-9027307; GO: long-chain fatty acid biosynthetic process (GO:0042759)

Maresin-like mediators MaR-L1, Mar-L2 and 14,21-dihydroxy docosahexaenoic acids are normally synthesized by leukocytes, platelets and macrophages, via the pathways described here. Impaired production of these specialised proresolving mediators (SPMs) in diabetic skin wounds is associated with impaired macrophage function and delayed or absent wound healing (Brem & Tomic-Canic 2007, Boniakowski et al 2017). Macrophages play critical roles in wound healing by mechanisms as yet unknown. They are active in both the initiation (M1 macrophage phenotype) and the resolution (M2 macrophage phenotype) of inflammatory processes. In a pathological state, the switch from the M1 phenotype macrophage to the M2 phenotype macrophage may be delayed or fail to occur, which can result in chronic low-grade inflammation. This macrophage phenotype skewing toward an inflammatory phenotype has been implicated in the pathogenesis of type 2 diabetes (T2D) and the non-healing of diabetic wounds (Boniakowski et al 2017, Pradhan et al. 2009).
Administration of maresin-like SPMs to diabetic mice with induced wounds have been shown to act as autocrine/paracrine factors in restoring reparative functions of macrophages (Hong et al. 2014, Tian et al. 2011a, 2011b, Lu et al. 2010, Hellman et al. 2012).
References, PMID: 17476353, 21112969, 28630109, 19965612, 25200603, 21839062, 19138453, 22374140

Part of: Biosynthesis of maresins

Steps in order:

Step 1: CYPs hydroxylate DHA to 14(R)-HDHA
Equation: NADPH + O2 + DHA + H+ => 14(R)-HDHA + H2O + NADP+
Compartment: cytosol
Catalyst: CYP1A2,2C8,2C9,2D6,2E1,3A4 [endoplasmic reticulum membrane], monooxygenase activity
Using human leukocytes and platelets, Hong et al. found that incubating docosahexaenoic acid (DHA) with a mixture of human cytochrome P450 enzymes (CYP1A2, 2C8, 2C9, 2D6, 2E1 and 3A4) formed 14(R)-hydroxy-docsosahexaenoic acid (14(R)-HDHA), the precursor to maresin-like mediator 2 (MaR-L2) (Hong et al. 2014). There is no data to indicate which one or ones of these CYPs mediate this event under physiological conditions. CYP inhibition diminishes the formation of 14(R)-HDHA, confirming CYP determines 14(R)-hydroxylation (Hong et al. 2014). The CYP mixture also formed 22-hydroxy-docosahexaenoic acid (22-HDHA) by ω-oxidation (not shown here). Although the CYP mixture also catalysed the formation of 14(S)-HDHA, the amount formed is minor compared to that formed by 12-lipoxygenase (Hong et al. 2014).
Where:
  DHA = (4Z,7Z,10Z,13Z,16Z,19Z)-docosahexaenoate
  14(R)-HDHA = (14R)-HDoHE(1-)
  CYP1A2,2C8,2C9,2D6,2E1,3A4 = any of CYP1A2, CYP2C8, CYP2C9, CYP2D6, CYP2E1, CYP3A4
References, PMID: 25200603
Leads to: step 2, step 3

Step 2: CYP4 ω-oxidises 14(R)-HDHA to MaR-L2
Equation: NADPH + O2 + 14(R)-HDHA + H+ => MaR-L2 + H2O + NADP+
Compartment: cytosol
Catalyst: CYP4 [endoplasmic reticulum membrane], monooxygenase activity
Cytochrome P450 (CYP) enzymes are thought to ω-hydroxylate (position 22) 14(R)-hydroxy-docosahexaenoic acid (14(R)-HDHA) to 14(R),22-dihydroxy-docosahexaenoic acid, namely maresin-like mediator 2 (MaR-L2) (Hong et al. 2014). CYP inhibition was found to decrease the amount of MaR-L2 formed (Hong et al. 2014). The exact CYP responsible for MaR-L2 formation is unknown but is likely to be a member of the CYP4 family as those enzymes mediate the ω-hydroxylation of fatty acids and eicosanoids (Kikuta et al. 2002). Diabetes results in delayed- or non-healing of wounds and is associated with impaired macrophage function (Brem & Tomic-Canic 2007). Leukocytes and platelets play critical roles in wound healing by mechanisms as yet unknown. Maresin-like mediators MaR-L1 and Mar-L2 are produced by leukocytes and platelets and have been shown (in vitro) to restore reparative functions of diabetic macrophages in wounds (Hong et al. 2014).
Where:
  MaR-L2 = (4Z,7Z,10Z,12E,14R,16Z,19Z)-14,22-dihydroxydocosahexaenoate
References, PMID: 17476353, 12432928, 25200603
Leads to: step 7

Step 3: CYP2E1 oxidises 14(R)-HDHA to 14(R),21(R)-diHDHA and 14(R),21(S)-diHDHA
Equation: NADPH + O2 + 14(R)-HDHA + H+ => 14(R),21(S/R)-diHDHA + H2O + NADP+
Compartment: cytosol
Catalyst: CYP2E1 [endoplasmic reticulum membrane], monooxygenase activity
In macrophages, cytochrome P450s (CYPs) are likely to 21-hydroxylate 14(R)-hydroxy-docosahexaenoic acid (14(R)-HDHA) to 14(R),21(R)-dihydroxy-docosahexaenoic acid (14(R),21(R)-diHDHA) and 14(R),21(S)-diHDHA (Lu et al. 2010). In human skin, CYP1A1, 2B6/7, 2E1, 3A4/7, and 3A5 proteins have been identified and shown to possess catalytic activities (Swanson 2004). CYP2E1 is able to generate 19-hydroxyleicosatetraenoic acid, an ω-1 hydroxylation intermediate of arachidonic acid (Laethem et al. 1993) therefore, it might also ω-1 hydroxylate 14(R)-HDHA in human skin.
Administration of 14,21-diHDHA stereoisomers to splinted excisional wounded mice demonstrated their involvement in wound pro-healing processes (Lu et al. 2010).
Where:
  14(R),21(S/R)-diHDHA = any of 14(R),21(S)-diHDHA, 14(R),21(R)-diHDHA
  14(R),21(S)-diHDHA = (4Z,7Z,10Z,12E,14R,16Z,19Z,21S)-dihydroxydocosahexaenoate
  14(R),21(R)-diHDHA = (4Z,7Z,10Z,12E,14R,16Z,19Z,21R)-dihydroxydocosahexaenoate
References, PMID: 19965612, 20631419, 8509425
Leads to: step 7

Step 4: Hydroperoxy reducatase reduces 14(S)-Hp-DHA to 14(S)-HDHA
Equation: 14(S)-Hp-DHA + XH2 => oxidised acceptor + 14(S)-HDHA
Compartment: cytosol
Catalyst: Hydroperoxy reductase, oxidoreductase activity (EC 1)
An unidentified hydroperoxy reductase reduces 14(S)-hydroperoxy-docosahexaenoic acid (14(S)-Hp-DHA) to form 14(S)-hydroxy-docosahexaenoic acid (14(S)-HDHA), the precursor for the formation of maresin-like mediator Mar-L1 (Hong et al. 2014) and 14(S),21-dihydroxy-docosahexaenoic acids (Lu et al. 2010).
Where:
  14(S)-Hp-DHA = (4Z,8E,10Z,12E,14S,16Z,19Z)-14-hydroperoxydocosahexaenoate
  14(S)-HDHA = (14S)-HDoHE(1-)
References, PMID: 17476353, 19965612, 25200603
Follows, from another pathway: ALOX12:Fe2+ oxidises DHA to 14(S)-Hp-DHA (in Biosynthesis of DHA-derived SPMs)
Leads to: step 5, step 6

Step 5: CYP2E1 oxidises 14(S)-HDHA to 14(S),21(R)-diHDHA and 14(S),21(S)-diHDHA
Equation: NADPH + O2 + H+ + 14(S)-HDHA => H2O + 14(S),21(S/R)-diHDHA + NADP+
Compartment: cytosol
Catalyst: CYP2E1 [endoplasmic reticulum membrane], monooxygenase activity
In macrophages, cytochrome P450s (CYPs) are likely to 21-hydroxylate 14(S)-hydroxy-docosahexaenoic acid (14(S)-HDHA) to 14(S),21(R)-dihydroxy-docosahexaenoic acid (14(S),21(R)-diHDHA) and 14(S),21(S)-diHDHA (Lu et al. 2010, Tian et al. 2011a, 2011b). In human skin, CYP1A1, 2B6/7, 2E1, 3A4/7 and 3A5 proteins have been identified and shown to possess catalytic activities (Swanson 2004). CYP2E1 is able to generate 19-hydroxyleicosatetraenoic acid, an ω-1 hydroxylation intermediate of arachidonic acid (Laethem et al. 1993) therefore, it might also ω-1 hydroxylate 14(S)-HDHA in human skin.
14(S),21(R)-diHDHA was shown to counteract the diabetic impairment of macrophage pro-healing functions in an autocrine/paracrine fashion, enhancing wound healing (Lu et al. 2010, Tian et al. 2011a, 2011b).
Where:
  14(S),21(S/R)-diHDHA = any of 14(S),21(S)-diHDHA, 14(S),21(R)-diHDHA
  14(S),21(S)-diHDHA = (4Z,7Z,10Z,12E,14S,16Z,19Z,21S)-dihydroxydocosahexaenoate
  14(S),21(R)-diHDHA = (4Z,7Z,10Z,12E,14S,16Z,19Z,21R)-dihydroxydocosahexaenoate
References, PMID: 15501429, 21112969, 19965612, 21839062, 8509425
Leads to: step 7

Step 6: CPY4 ω-oxidises 14(S)-HDHA to MaR-L1
Equation: NADPH + O2 + H+ + 14(S)-HDHA => MaR-L1 + H2O + NADP+
Compartment: cytosol
Catalyst: CYP4 [endoplasmic reticulum membrane], monooxygenase activity
Cytochrome P450 (CYP) enzymes are thought to ω-hydroxylate (position 22) 14(S)-hydroxy-docosahexaenoic acid (14(S)-HDHA) to 14(S),22-dihydroxy-docosahexaenoic acid, namely maresin-like mediator 1 (MaR-L1) (Hong et al. 2014). CYP inhibition was found to decrease the amount of MaR-L1 formed (Hong et al. 2014). The exact CYP responsible for MaR-L1 formation is unknown but is likely to be a member of the CYP4 family as those enzymes mediate the ω-hydroxylation of fatty acids and eicosanoids (Kikuta et al. 2002). Diabetes results in delayed- or non-healing of wounds and is associated with impaired macrophage function (Brem & Tomic-Canic 2007). Leukocytes and platelets play critical roles in wound healing by mechanisms as yet unknown. Maresin-like mediators MaR-L1 and Mar-L2 are produced by leukocytes and platelets and have been shown (in vitro) to restore reparative functions of diabetic macrophages in wounds (Hong et al. 2014).
Where:
  MaR-L1 = (4Z,7Z,10Z,12E,14S,16Z,19Z)-14,22-dihydroxydocosahexaenoate
References, PMID: 17476353, 12432928, 25200603
Leads to: step 7

Step 7: Maresin-like SPMs translocate from cytosol to extracellular region
Equation: Maresin-like SPMs [cytosol] => Maresin-like SPMs [extracellular region]
To produce their pro-resolving effects, maresin-like SPMs (MaR-L1, MaR-L2, 14(S), 21(R/S)-diHDHA and 14(R), 21(R/S)-diHDHA) are released into the exudate of local inflammation sites (Hong et al. 2014). The mechanism of translocation is unknown.
Where:
  Maresin-like SPMs = any of MaR-L1, MaR-L2, 14(S),21(S/R)-diHDHA, 14(R),21(S/R)-diHDHA
References, PMID: 25200603

Members (6): CYP1A2, CYP2C8, CYP2C9, CYP2D6, CYP2E1, CYP3A4